S-adenosyl-L-methionine biosynthesis in Alkaliphilus oremlandii (strain OhILAs) (Clostridium oremlandii (strain OhILAs))

Class: Amino-acid biosynthesis

Sub-pathway: S-adenosyl-L-methionine from L-methionine
Step 1 of 1: S-adenosylmethionine synthase, gene metK (Clos_2531), UniProt A8MJT0, EC 2.5.1.6
  L-methionine + ATP + H2O = S-adenosyl-L-methionine + phosphate + diphosphate [RHEA:21080]
  Cofactors: Mg(2+), K(+)
  Location: Cytoplasm
  Evidence for the pathway: by sequence model
